Tetrahydrofolate interconversion in Bombyx mori (Silk moth)

Class: One-carbon metabolism

Member: Serine hydroxymethyltransferase, gene 692975, UniProt Q2F5L3, EC 2.1.2.1
  (6S)-5,6,7,8-tetrahydrofolate + L-serine => (6R)-5,10-methylene-5,6,7,8-tetrahydrofolate + glycine + H2O [RHEA:15481] PMID:31298425
  Cofactors: pyridoxal 5'-phosphate
  Evidence for the pathway: curator inference (PMID:31298425)
